TKFC (Homo sapiens): relations recorded in KEGG
These relations were computed from reaction records, so a cited paper may support only one of the underlying steps.

TKFC catalyses a step that follows the step catalysed by GPD1L; GPD2.
TKFC catalyses a step that precedes the step catalysed by GNPAT [PMID 4688871, 9536089]; GPD1L; GPD2.